Organism: Pseudomonas aeruginosa PAO1
Source: PAMDB

## Proteins
Fatty acid oxidation complex subunit alpha (fadB, PA3014)

## Metabolites
(3S)-3-Hydroxyadipyl-CoA; 3-Oxoadipyl-CoA; 5-Carboxy-2-pentenoyl-CoA; Aldehyde; Hydrogen ion; NADP; NADPH; Water

Pathway: Caprolactam degradation (pae00930)